EEF1A1P35 (Homo sapiens): relations recorded in Comparative Toxicogenomics Database

EEF1A1P35 is affected by chloropicrin [PMID 26352163].